SynGO synapse annotation of Myo5b
GO-CAM causal activity model. Organism: Rattus norvegicus.
Rationale: Fig.6: - Disrupting MyoVb Prevents Both AMPA Receptor Delivery and Spine Growth Following LTP Stimuli. Tested with optical physiology using a GluR1-superecliptic pHluorin. Literal: "Next we examined the role of MyoVb in acute spine structural remodeling by assaying glycine-induced growth of dendritic spines in live neurons. In control neurons, glycine LTP was accompanied by an expansion of existing spines and growth of new dendritic spines that was dependent on activation of NMDA receptors (Figures 6F-H). In contrast, glycine-induced spine growth was absent upon MyoVb knock down, and this effect was fully rescued by co-expression of RNAi-resistant MyoVb-WT (Figures 6F-H)" 3/11/2017 Pim - I have decided against functionally linking role in RE-localization to the the observed phenomena of AMPAR insertion and spine morphology since not directly shown in paper. - Because the experiments include a discrete stimulus (glycine-induced LTP) the "modulation of..." term was applied.. Experimental description: M&M: Hippocampal neuron cultures were prepared from E18 rat embryos co-IPs of endogenous proteins were done from whole rat brains Electrophysiology was done in brain slices from MyoVb Y119G transgenic mice or wild type FVB mice (Charles River) 3/11/2017 Pim -Experiments in Fig.6 are with rat neurons

Annotated activities:
1. activity of Myo5b [RNAi, cell-based assay, confocal microscopy: PMID 18984164]
   part of: regulation of modification of postsynaptic structure (occurs in glutamatergic synapse (part of hippocampal formation)) [PMID 18984164]

Gene products: Myo5b